Organism: Phocaeicola vulgatus (strain ATCC 8482 / DSM 1447 / JCM 5826 / CCUG 4940 / NBRC 14291 / NCTC 11154) (Bacteroides vulgatus)

Sub-pathway: CoA from (R)-pantothenate
Step 1 of 5: Type III pantothenate kinase, gene coaX (BVU_2565), UniProt A6L3F8, EC 2.7.1.33
  (R)-pantothenate + ATP = (R)-4'-phosphopantothenate + ADP + H(+) [RHEA:16373]
  Cofactors: NH4(+), K(+)
  Location: Cytoplasm
  Evidence for the pathway: by sequence model
Step 4 of 5: Phosphopantetheine adenylyltransferase, gene coaD (BVU_1236), UniProt A6KZR2, EC 2.7.7.3
  (R)-4'-phosphopantetheine + ATP + H(+) = 3'-dephospho-CoA + diphosphate [RHEA:19801]
  Cofactors: Mg(2+)
  Location: Cytoplasm
  Function: Reversibly transfers an adenylyl group from ATP to 4'-phosphopantetheine, yielding dephospho-CoA (dPCoA) and pyrophosphate.
  Evidence for the pathway: by sequence model

Pathway: coenzyme A biosynthesis (cofactor biosynthesis) in Phocaeicola vulgatus (strain ATCC 8482 / DSM 1447 / JCM 5826 / CCUG 4940 / NBRC 14291 / NCTC 11154) (Bacteroides vulgatus).
